Kinetic measurements of one enzymatic reaction
Arabidopsis thaliana: enzyme, CYP83A1 (P48421). Source: The involvement of two p450 enzymes, CYP83B1 and CYP83A1, in auxin homeostasis and glucosinolate biosynthesis (PMID 11553739).
  forward direction

Reaction: 2-Phenylethylamine + CYP83A1 <-> Enzyme-ligand complex (SABIO-RK)